Pathway: ethanolamine degradation
Organism: Shigella sonnei (strain Ss046)

Class: Amine and polyamine degradation

Member: Ethanolamine ammonia-lyase small subunit, gene eutC (SSON_2529), UniProt Q3YZA3, EC 4.3.1.7
  ethanolamine = acetaldehyde + NH4(+) [RHEA:15313]
  Cofactors: adenosylcob(III)alamin
  Location: Bacterial microcompartment
  Evidence for the pathway: by sequence model
